Relations of Homo sapiens RUBCNL in Comparative Toxicogenomics Database, through Pathway Commons
Pathway Commons computed the links between genes from records about chemicals. Many just mean that two genes share a chemical or a treatment in the cited papers.

RUBCNL has its expression controlled by NOG [PMID 27188386].
RUBCNL is affected by 17alpha-ethynylestradiol [PMID 20170705]; 17beta-estradiol [PMID 21795739, 31614463, 36828454]; Aflatoxin B2 alpha [PMID 30157460]; Mercury [PMID 16823088]; Silver [PMID 28959546]; aflatoxin B1 [PMID 30157460]; all-trans-retinoic acid [PMID 21934132, 33167477]; alpha phellandrene [PMID 25075043]; benzo[a]pyrene [PMID 27901495]; bisphenol A [PMID 20170705, 25181051, 31601247, 36828454]; calcitriol [PMID 26485663]; dorsomorphin [PMID 27188386]; entinostat [PMID 27188386]; nickel atom [PMID 24768652, 25583101]; perfluorooctanoic acid [PMID 36326898]; phenylmercury acetate [PMID 26272509, 27188386]; silicon dioxide [PMID 23806026]; valproic acid [PMID 23179753, 25979313, 26272509, 27188386]; zearalenone [PMID 36828454].